Organism: Bacillus subtilis 168
Source: SubtiWiki functional category

Genes and their functions:
- rapA (BSU_12430): control of sporulation initiation
   product: response regulator aspartate phosphatase
- rapB (BSU_36690): control of sporulation initiation
   product: response regulator aspartate phosphatase
- rapC (BSU_03770): control of comA activity
   product: response regulator aspartate phosphatase
   reaction: control of comA activity [PMID 12950917]
   effectors: binding of phrC to rapC prevents it from binding comA [PMID 12950917]
- rapD (BSU_36380): control of comA-dependent gene expression
   product: response regulator aspartate phosphatase
   reaction: control of comA-dependent gene expression [PMID 17227471]
- rapE (BSU_25830): control of sporulation initiation
   product: response regulator aspartate phosphatase
- rapF (BSU_37460): control of comA activity
   product: response regulator aspartate phosphatase
   reaction: control of comA activity [PMID 15968044]
   effectors: binding of phrF to rapF results in a conformational change of rapF and prevents it from binding comA [PMID 15968044, 22215984]
- rapG (BSU_40300): control of degU activity
   product: response regulator aspartate phosphatase
   reaction: control of degU activity [PMID 12950930]
   effectors: binding of phrG to rapG prevents it from binding degU [PMID 12950930]
- rapH (BSU_06830): control of sporulation initiation and comA activity
   product: response regulator aspartate phosphatase
   reaction: binds to and thereby inhibits comA activity [PMID 17581123]; RapH dephosphorylates spo0F-P and thereby controls the phosphorelay [PMID 17581123]; in addition to dephosphorylating spo0F, RapH can antagonize sporulation by sterically blocking phosphoryl transfer to and from spo0F  [PMID 21346797]
   effectors: interaction with phrH inhibits dephosphorylation of spo0F and sequestration of comA by rapH [PMID 21908671]
- rapI (BSU_05010): control of transfer of the mobile genetic element ICEBs1
   product: response regulator aspartate phosphatase
   reaction: binds ImmR and inhibits its activity, this results in induction of the genes for the transfer of the mobile genetic element ICEBs1 [PMID 17511812]
   effectors: binding of phrI indicates that neighbour cells do already contain the genetic element ICEBs1, this results in inactivation of RapI [PMID 17511812]
- rapJ (BSU_02820): control of the phosphorelay
   product: response regulator aspartate phosphatase
   reaction: dephosphorylates spo0F-P [PMID 21346797]
   effectors: the interaction with phrC inactivates rapJ [PMID 23526881]
- rapK (BSU_18910): control of comA activity
   product: response regulator aspartate phosphatase
   reaction: control of comA activity [PMID 16816200]
   effectors: binding of phrK inhibits RapK activity [PMID 16816200]

Category: Response regulator aspartate phosphatase

Parent categories: Information processing > Regulation of gene expression > Transcription factors and their control > Control of two-component response regulators
